LOS1 (SGD:S000001688)
GO-CAM causal activity model. Organism: Saccharomyces cerevisiae S288C.

Annotated activities:
- LOS1 acts in tRNA re-export from nucleus [genetic interaction: PMID 20032305]
- LOS1 acts in tRNA export from nucleus [mutant phenotype: PMID 9802895]
- LOS1 has small GTPase binding [direct assay: PMID 9774653]
- LOS1 has tRNA binding [author statement supported by traceable reference: PMID 11959996]
Other statements:
- LOS1 (located in cytoplasm) [direct assay: PMID 18045534]
- LOS1 (located in mitochondrion) [high throughput direct assay: PMID 16823961]
- LOS1 (located in nuclear matrix) [direct assay: PMID 8366091]